KIF4A-KIF14-KIF20A-KIF23-PRC1 complex
Homo sapiens, CORUM

Functions: cytokinesis
Cell line: HeLa cells
Purification: affinity chromatography technology; mass spectrometry studies of complexes
Reference: PMID 16431929

Subunits (5):
- KIF14 (kinesin family member 14): Kinesin-like protein KIF14
- KIF23 (kinesin family member 23): Kinesin-like protein KIF23
- KIF4A (kinesin family member 4A): Chromosome-associated kinesin KIF4A
- KIF20A (kinesin family member 20A): Kinesin-like protein KIF20A
- PRC1 (protein regulator of cytokinesis 1): Protein regulator of cytokinesis 1
